Regulon: PA1182 regulon
Species: Pseudomonas aeruginosa PAO1
Database: Abasy Atlas
Regulator gene: transcriptional regulator

Repressed targets (1):
- dctA2 (PA1183), C4-dicarboxylate transporter DctA: strong evidence
